# hydroquinone glucosyltransferase
EC 2.4.1.218
Class: Transferases > Glycosyltransferases > Hexosyltransferases
Systematic name: UDP-glucose:hydroquinone-O-beta-D-glucosyltransferase
Also called: arbutin synthase; hydroquinone:O-glucosyltransferase

## Reaction
  UDP-glucose + hydroquinone = UDP + hydroquinone-O-beta-D-glucopyranoside

## Reactions in KEGG
  UDP-glucose + Hydroquinone <=> UDP + Arbutin (R05769)

## Substrates
  UDP-glucose; hydroquinone

## Products
  UDP; hydroquinone-O-beta-D-glucopyranoside

## Comment
  Hydroquinone is the most effective acceptor, but over 40 phenolic compounds are also glucosylated, but at lower rates.

## Orthologs
  hydroquinone glucosyltransferase (K08237): Arabidopsis AT1G01390, UGT72B3, GT72B1

## History
  EC 2.4.1.218 created 2002

## References
  Arend J et al. Hydroquinone: O-glucosyltransferase from cultivated Rauvolfia cells: enrichment and partial amino acid sequences. Phytochemistry 53:187-93 (2000) PMID:10680170
  Arend J et al. Utilizing genetically engineered bacteria to produce plant-specific glucosides. Biotechnol Bioeng 76:126-31 (2001) PMID:11505382
